Protein pupylation in Frankia casuarinae (strain DSM 45818 / CECT 9043 / HFP020203 / CcI3)

Class: Protein modification

Member: Pup--protein ligase, gene pafA (Francci3_2612), UniProt Q2J9R8, EC 6.3.1.19
  ATP + [prokaryotic ubiquitin-like protein]-L-glutamate + [protein]-L-lysine = ADP + phosphate + N(6)-([prokaryotic ubiquitin-like protein]-gamma-L-glutamyl)-[protein]-L-lysine.
  Function: Catalyzes the covalent attachment of the prokaryotic ubiquitin-like protein modifier Pup to the proteasomal substrate proteins, thereby targeting them for proteasomal degradation. This tagging system is termed pupylation. The ligation reaction involves the side-chain carboxylate of the C-terminal glutamate of Pup and the side-chain amino group of a substrate lysine.
  Evidence for the pathway: by sequence model
